git (ZFIN:ZDB-GENE-070117-2087)
GO-CAM causal activity model. Organism: Danio rerio.

Annotated activities:
- ZDB-GENE-070117-2087 acts causally upstream of or within notochord development [PMID 9007234]